Organism: Methanothermobacter thermautotrophicus (strain ATCC 29096 / DSM 1053 / JCM 10044 / NBRC 100330 / Delta H) (Methanobacterium thermoautotrophicum)

Sub-pathway: coenzyme B and coenzyme M from coenzyme M-coenzyme B heterodisulfide
Step 1 of 1: H(2):CoB-CoM heterodisulfide,ferredoxin reductase subunit A, gene hdrA (MTH_1381), UniProt O27434, EC 1.8.98.5
  coenzyme B + coenzyme M + 2 reduced [2Fe-2S]-[ferredoxin] + 2 H(+) = coenzyme M-coenzyme B heterodisulfide + 2 H2 + 2 oxidized [2Fe-2S]-[ferredoxin] [RHEA:55748]
  Cofactors: [4Fe-4S] cluster, FAD
  Function: Part of a complex that catalyzes the reversible reduction of CoM-S-S-CoB to the thiol-coenzymes H-S-CoM (coenzyme M) and H-S-CoB (coenzyme B).
  Evidence for the pathway: by similarity
Step 1 of 1: H(2):CoB-CoM heterodisulfide,ferredoxin reductase subunit B, gene hdrB (MTH_1879), UniProt O27907, EC 1.8.98.5
  coenzyme B + coenzyme M + 2 reduced [2Fe-2S]-[ferredoxin] + 2 H(+) = coenzyme M-coenzyme B heterodisulfide + 2 H2 + 2 oxidized [2Fe-2S]-[ferredoxin] [RHEA:55748]
  Function: Part of a complex that catalyzes the reversible reduction of CoM-S-S-CoB to the thiol-coenzymes H-S-CoM (coenzyme M) and H-S-CoB (coenzyme B).
  Evidence for the pathway: by similarity
Step 1 of 1: H(2):CoB-CoM heterodisulfide,ferredoxin reductase subunit C, gene hdrC (MTH_1878), UniProt O27906, EC 1.8.98.5
  coenzyme B + coenzyme M + 2 reduced [2Fe-2S]-[ferredoxin] + 2 H(+) = coenzyme M-coenzyme B heterodisulfide + 2 H2 + 2 oxidized [2Fe-2S]-[ferredoxin] [RHEA:55748]
  Cofactors: [4Fe-4S] cluster
  Function: Part of a complex that catalyzes the reversible reduction of CoM-S-S-CoB to the thiol-coenzymes H-S-CoM (coenzyme M) and H-S-CoB (coenzyme B).
  Evidence for the pathway: by similarity

Pathway: coenzyme M-coenzyme B heterodisulfide reduction (cofactor metabolism) in Methanothermobacter thermautotrophicus (strain ATCC 29096 / DSM 1053 / JCM 10044 / NBRC 100330 / Delta H) (Methanobacterium thermoautotrophicum).
